mcm7 (ZFIN:ZDB-GENE-020419-27)
GO-CAM causal activity model. Organism: Danio rerio.

Annotated activities:
- mcm7 acts causally upstream of or within regulation of cilium assembly [PMID 30329080]